ulvan degradation

2 reactions in ModelSEED biochemistry, ordered through shared intermediates.

1. unnamed reaction (rxn42478): Ulvan <=> 4-deoxy-L-threo-hex-4-enopyranosiduronate-alpha-L-rhamnopyranose 3-sulfate. EC 4.2.2.-
2. unnamed reaction (rxn48317): H2O + 4-deoxy-L-threo-hex-4-enopyranosiduronate-alpha-L-rhamnopyranose 3-sulfate <=> 5-Dehydro-4-deoxy-D-glucuronate + Rha3S. dG'0 -2.7 +/- 0.5 kcal/mol (eQuilibrator)

Classes: Polysaccharide Degradation; Polymeric Compound Degradation; Carbohydrate Degradation; Degradation/Utilization/Assimilation